Regulation of cellular levels of TTP protein by the p38 MAPK pathway
The p38 MAPK Pathway in Rheumatoid Arthritis: A Sideways Look. Andrew R Clark, et al. Open Rheumatol J. 2012;6:209-219. PMC3460412, F3

Regulation of cellular levels of TTP protein by the p38 MAPK pathway. Phosphorylation of TTP by MK2 renders it inactive (as described in Fig ), but also protects it against proteasome-mediated degradation. TTP can be dephosphorylated by protein phosphatase 2A (PP2A), and perhaps by other phosphatases. Cellular levels of TTP are therefore dependent on a dynamic equilibrium of protein synthesis, proteasome-mediated degradation, MK2-mediated phosphorylation and PP2A-mediated dephosphorylation.

Possible Homo sapiens genes, matched automatically to the figure's text: ZFP36, SH3BP4, KCNA2, MAPKAPK2, CRIM1, PTPA, PSMA1, PSMA2, PSMA3, PSMA4, PSMA5, PSMA6, PSMA7, PSMA8, PSMB1, PSMB10, PSMB2, PSMB3, PSMB4, PSMB5, PSMB6, PSMB7, PSMB8, PSMB9, PSMC1, PSMC2, PSMC3, PSMC4, PSMC5, PSMC6, PSMD1, PSMD10, PSMD11, PSMD12, PSMD13, PSMD14, PSMD2, PSMD3, PSMD4, PSMD5, PSMD6, PSMD7, PSMD8, PSMD9, PSME1, PSME2, PSME3, PSMF1, SEM1, USP5
